SIRPB1 (Homo sapiens): relations recorded in Comparative Toxicogenomics Database
This database curates links between chemicals and genes. Its gene-to-gene pairs are inferred by rule, often only because both genes are linked to the same chemical, so the cited papers may not show a direct effect.

SIRPB1 has its state changed by AQP7 [PMID 11972053, 32406909]; AQP9 [PMID 11972053, 19341753, 32406909]; AS3MT [PMID 28537708, 32406909]; CTSL [PMID 23968587, 32406909]; GSTO1 [PMID 16930657, 32406909]; PNP [PMID 12928150, 19248796, 32406909]; SLCO1B1 [PMID 16479312, 32406909].
SIRPB1 is affected by 17beta-estradiol [PMID 20823114, 22217510]; 5-azacytidine [PMID 20823114]; Rosiglitazone [PMID 16982809]; Vincristine [PMID 23649840]; aflatoxin B1 [PMID 30157460]; all-trans-retinoic acid [PMID 33167477]; arsenite(3-) [PMID 32406909]; benzo[a]pyrene [PMID 27901495]; benzo[e]pyrene [PMID 30157460]; bucladesine [PMID 20823114]; clothianidin [PMID 31626844]; copper(II) sulfate [PMID 19549813]; doxorubicin [PMID 29803840]; formaldehyde [PMID 23649840]; gold molecular entity [PMID 34973136]; medroxyprogesterone acetate [PMID 20823114]; methapyrilene [PMID 30157460]; methotrexate [PMID 24449571]; methyl methanesulfonate [PMID 23649840]; mono(2-ethylhexyl) phthalate [PMID 36695872]; nickel atom [PMID 25583101]; norethisterone acetate [PMID 22217510]; testosterone [PMID 33359661]; triclosan [PMID 30510588]; zoledronic acid [PMID 24714768].
SIRPB1 is in a complex with G3BP1.